Details of the SHH and Akt pathways
Familial Syndromes Involving Meningiomas Provide Mechanistic Insight Into Sporadic Disease. Keith Kerr, et al. Neurosurgery. 2018 Dec;83(6):1107-1118. PMC6235681, FIGURE 2

Details of the SHH and Akt pathways. Without SHH binding, PTCH1 renders smoothened (SMO) inactive and inhibits it from signaling downstream targets. When SHH binds to PTCH1, SMO is released from this inhibition, allowing it to interact with SUFU. This results in the activation and nuclear translocation of glioma-associated oncogene homologue 1 (GLI1) and (GLI2), and the degradation of GLI3. In the Akt pathway, PTEN normally targets IP3 to inhibit the phosphorylation of Akt. When growth factor (GF) binding to receptor tyrosine kinases (RTK) occurs, PI3K signaling is increased, leading to IP3 accumulation, phosphorylation of Akt and activation of downstream targets.

Automatic matches of the figure's words to Homo sapiens gene names (unchecked): SHH, SMO, PTCH1, MTOR, PAWR, SUFU
